# CooA regulon

Organism: Desulfovibrio vulgaris Hildenborough
Source: RegPrecise 3
Regulator type: Transcription factor
Size: 2 genes in 1 operons
Method: comparative genomics reconstruction; positions are relative to the first gene's start codon

Regulated operons:
Operon cooS-cooC
  Site: TGTCGGCTAGCCGACA at -186 (score 6.2)
  cooS (DVU2098): Carbon monoxide dehydrogenase CooS subunit (EC 1.2.99.2)
  cooC (DVU2099): CO dehydrogenase accessory protein CooC (nickel insertion)

Biological process: Carbon monoxide utilization
Regulator family: CRP
Regulator locus tag: DVU2097
Regulog: CooA - Desulfovibrionales
